PIAS4: innate immunity interactions
Curated in InnateDB. Organism: Homo sapiens.

PHF11 physically associates with PIAS4 (physical association). two hybrid array, PMID 21988832